Compound: Furamethrin
KEGG compound C18506

Properties
  Formula: C18H22O3
  Exact mass: 286.1569
  Mol weight: 286.36

Cross-references
  CAS: 23031-38-1
  PubChem: 124489180
  ChEBI: 81795
